Pathway: 1,4-dihydroxy-2-naphthoate biosynthesis
Organism: Salmonella typhimurium (strain LT2 / SGSC1412 / ATCC 700720)

Class: Quinol/quinone metabolism

Sub-pathway: 1,4-dihydroxy-2-naphthoate from chorismate
Step 2 of 7: 2-succinyl-5-enolpyruvyl-6-hydroxy-3-cyclohexene-1-carboxylate synthase, gene menD (STM2309), UniProt Q8ZNE8, EC 2.2.1.9
  isochorismate + 2-oxoglutarate + H(+) = 5-enolpyruvoyl-6-hydroxy-2-succinyl-cyclohex-3-ene-1-carboxylate + CO2 [RHEA:25593]
  Cofactors: Mg(2+), Mn(2+), thiamine diphosphate
  Evidence for the pathway: by sequence model
Step 3 of 7: 2-succinyl-6-hydroxy-2,4-cyclohexadiene-1-carboxylate synthase, gene menH (STM2308), UniProt Q8ZNE9, EC 4.2.99.20
  5-enolpyruvoyl-6-hydroxy-2-succinyl-cyclohex-3-ene-1-carboxylate = (1R,6R)-6-hydroxy-2-succinyl-cyclohexa-2,4-diene-1-carboxylate + pyruvate [RHEA:25597]
  Function: Catalyzes a proton abstraction reaction that results in 2,5-elimination of pyruvate from 2-succinyl-5-enolpyruvyl-6-hydroxy-3-cyclohexene-1-carboxylate (SEPHCHC) and the formation of 2-succinyl-6-hydroxy-2,4-cyclohexadiene-1-carboxylate (SHCHC).
  Evidence for the pathway: by sequence model
Step 4 of 7: o-succinylbenzoate synthase, gene menC (STM2306), UniProt P58486, EC 4.2.1.113
  (1R,6R)-6-hydroxy-2-succinyl-cyclohexa-2,4-diene-1-carboxylate = 2-succinylbenzoate + H2O [RHEA:10196]
  Cofactors: a divalent metal cation
  Function: Converts 2-succinyl-6-hydroxy-2,4-cyclohexadiene-1-carboxylate (SHCHC) to 2-succinylbenzoate (OSB).
  Evidence for the pathway: by sequence model
Step 5 of 7: 2-succinylbenzoate--CoA ligase, gene menE (STM2305), UniProt P37418, EC 6.2.1.26
  2-succinylbenzoate + ATP + CoA = 2-succinylbenzoyl-CoA + AMP + diphosphate [RHEA:17009]
  Evidence for the pathway: by sequence model
Step 6 of 7: 1,4-dihydroxy-2-naphthoyl-CoA synthase, gene menB (STM2307), UniProt Q7CQ56, EC 4.1.3.36
  2-succinylbenzoyl-CoA + H(+) = 1,4-dihydroxy-2-naphthoyl-CoA + H2O [RHEA:26562]
  Cofactors: hydrogencarbonate
  Function: Converts o-succinylbenzoyl-CoA (OSB-CoA) to 1,4-dihydroxy-2-naphthoyl-CoA (DHNA-CoA).
  Evidence for the pathway: by sequence model
